Schematic of the stimulator of interferon genes (STING)–dependent innate immune response pathway
Crosstalk Between Apoptosis and Autophagy: Environmental Genotoxins, Infection, and Innate Immunity. Michael G Kemp. J Cell Death. 2017;9:1179670716685085. PMC5392045, F1

Schematic of the stimulator of interferon genes (STING)–dependent innate immune response pathway. The infection of host cells by viruses and microbial pathogens results in the presence of nonself DNA or cyclic dinucleotides in the cytosol of the infected cells. The recognition of this DNA by the enzyme cyclic GMP-AMP synthase (cGAS) induces it to produce the cyclic dinucleotide cGAMP (cyclic GMP-AMP). Both cGAMP and other pathogen-derived cyclic dinucleotides bind STING, which alters the conformation of the protein and allows it to facilitate the phosphorylation of interferon regulatory factor 3 (IRF3) by TANK-binding kinase 1 (TBK1). Interferon regulatory factor 3 phosphorylation induces protein dimerization and entry into the nucleus, where it acts as a transcription factor to drive interferon (IFN) expression. ER indicates endoplasmic reticulum.

Candidate Homo sapiens genes, from OCR of the figure and alias matching: CGAS, TBK1, IRF3
